AMP biosynthesis via salvage pathway in Symbiobacterium thermophilum (strain DSM 24528 / JCM 14929 / IAM 14863 / T)

Class: Purine metabolism

Sub-pathway: AMP from ADP
Step 1 of 1: Adenylate kinase, gene adk (STH3054), UniProt Q67JW4, EC 2.7.4.3
  AMP + ATP = 2 ADP [RHEA:12973]
  Location: Cytoplasm
  Function: Catalyzes the reversible transfer of the terminal phosphate group between ATP and AMP. Plays an important role in cellular energy homeostasis and in adenine nucleotide metabolism.
  Evidence for the pathway: by sequence model

Sub-pathway: AMP from adenine
Step 1 of 1: Adenine phosphoribosyltransferase, gene apt (STH2438), UniProt Q67LM3, EC 2.4.2.7
  AMP + diphosphate = 5-phospho-alpha-D-ribose 1-diphosphate + adenine [RHEA:16609]
  Location: Cytoplasm
  Function: Catalyzes a salvage reaction resulting in the formation of AMP, that is energically less costly than de novo synthesis.
  Evidence for the pathway: by sequence model
